Enzyme: KLK2
Organism: Homo sapiens
Modification: cleavage
Protein name: Kallikrein-2

Substrates and sites (the sources may list a subunit or partner of the modifying enzyme):
- SEMG2: His124 [HPRD; PMID 10411640]; Arg165 [HPRD; PMID 10411640]; Arg245 [HPRD; PMID 10411640]; Arg292 [HPRD; PMID 10411640]; Arg391 [HPRD; PMID 10411640]; Arg477 [HPRD; PMID 10411640]; Arg545 [HPRD; PMID 10411640]
- SERPINA3: Leu383 [HPRD; PMID 10209959]
- SERPINA5: Arg373 [HPRD; PMID 10209959]
- SERPINE1: Arg379 [HPRD; PMID 10209959]